FRMPD1 (Homo sapiens): relations recorded in Comparative Toxicogenomics Database

FRMPD1 is affected by Arsenic [PMID 32525701]; Lactic Acid [PMID 30851411]; N(alpha)-methyl-L-tryptophan [PMID 31054353]; aflatoxin B1 [PMID 30157460]; benzo[a]pyrene [PMID 27901495]; benzo[e]pyrene [PMID 30157460]; bisphenol A [PMID 31601247]; doxorubicin [PMID 29803840]; fulvestrant [PMID 31601247]; iron dichloride [PMID 35984750]; methapyrilene [PMID 30157460]; sunitinib [PMID 31533062]; triclosan [PMID 30510588].